MNXR183303: hydroxylamine:ferricytochrome-c oxidoreductase

Reaction: nitric oxide + Cytochrome c2 = hydroxylamine + Cytochrome c3
Not balanced or not checked.
Compounds:
- nitric oxide (MNXM1107902; chebi:16480), NO, charge 0, SMILES [N]=O
- Cytochrome c2 (MNXM731962; seedM:cpd00110), C42H42FeN8O8S2*4, charge -2, SMILES [*]NC(=O)[C@H](CSC(C)C1=C(C)C2=N/C1=C\C1=C(C)C(CCC(=O)[O-])=C3/C=C4\N=C(/C=C5/C(C)=C(C(C)SC[C@H](NC([*])=O)C(=O)N[*])/C(=C/2)N5[Fe]N13)C(C)=C4CCC(=O)[O-])NC([*])=O
- hydroxylamine (MNXM730229; chebi:15429), H3NO, charge 0, SMILES [H]ON([H])[H]
- Cytochrome c3 (MNXM731953; seedM:cpd00109), C42H42FeN8O8S2*4, charge -1, SMILES [*]NC(=O)[C@H](CSC(C)C1=C(C)C2=N/C1=C\C1=C(C)C(CCC(=O)[O-])=C3/C=C4\N=C(/C=C5/C(C)=C(C(C)SC[C@H](NC([*])=O)C(=O)N[*])/C(=C/2)N5[Fe+]N13)C(C)=C4CCC(=O)[O-])NC([*])=O

The same reaction in each source database:
- ModelSEED rxn40054 (hydroxylamine:ferricytochrome-c oxidoreductase): Cytochrome c3+ + Hydroxylamine = 3 H+ + Cytochrome c2+ + NO
